RFX2 (regulatory factor X, 2 (influences HLA class II expression))
Signalling relations curated in SPIKE. Organism: Homo sapiens.

Interacts with: RFX6 (IP) [PMID 16189514]; MDFI (IP) [PMID 16189514, 16713569]; RFX3 (IP) [PMID 16189514]; RFX4 (IP) [PMID 16189514]